Pathway figure: Illustration of the possibilities to target and alter the expression level of long non-coding RNAs (lncRNAs)
Paper: MicroRNAs (miRNAs) and Long Non-Coding RNAs (lncRNAs) as New Tools for Cancer Therapy: First Steps from Bench to Bedside. Margherita Ratti, et al. Target Oncol. 2020;15(3):261-278. PMC7283209, F2

Caption: Illustration of the possibilities to target and alter the expression level of long non-coding RNAs (lncRNAs). a Nuclear localised lncRNAs can be targeted by chemically modified antisense oligonucleotides (ASOs) resulting in RNAseH-dependent degradation. b Antisense oligonucleotides or small-molecule inhibitors can be used to inhibit the lncRNA-RNA-binding protein interactions. c Long non-coding RNA expression can be modulated via steric blocking of the promoter or by using genome-editing techniques such as CRISPR/Cas9 [–]. d Up-regulation of lncRNA expression can be mediated by knock-down of the relevant corresponding natural antisense transcripts (NATs). e Long non-coding RNAs present in the cytoplasm can be degraded with small interfering RNA (siRNA)-based strategies involving the multiprotein complex RISC, RNAse dicer and endonuclease Argonaut2-dependent degradation pathway
